# Nde1 (nudE neurodevelopment protein 1)

Organism: Mus musculus
Source: PhosphoSitePlus regulatory sites

Modified sites with a known effect (2):
- Y90 phosphorylation: EMQHSEGyRQISALE | function: molecular association, regulation | protein binding: PAFAH1B1 (disrupted) | PMID 29562183
- Y279 phosphorylation: ASCRNFMyDQSPSRT | domain NUDE_C | function: molecular association, regulation | protein binding: PAFAH1B1 (disrupted) | PMID 29562183

Protein type: Cell cycle regulation; Cytoskeletal; Microtubule-binding
UniProt: Q9CZA6
